Pathway figure: miR-199a-3p/5p regulate tumorgenesis via targeting Rheb in non-small cell lung cancer
Paper: miR-199a-3p/5p regulate tumorgenesis via targeting Rheb in non-small cell lung cancer. Xiaomin Liu, et al. Int J Biol Sci. 2022;18(10):4187-4202. PMC9274486, F8
Candidate Homo sapiens genes, from OCR of the figure and alias matching: MAPK11, RHEB, MTOR, EGFR
Candidate Mus musculus genes, from OCR of the figure and alias matching: Mapk11, Rheb, Mtor, Egfr

Caption: Possible mechanism of miR-199a/Rheb/mTOR Axis in NSCLC carcinogenesis. We present that miR-199a-3p/5p has the role of cancer suppressor via targeting Rheb/mTOR pathway and promotes the sensitivity of gefitinib in NSCLC.
